RHEA:16909: glycine dehydrogenase (cytochrome)

Enzyme classification: EC 1.4.2.1, glycine dehydrogenase (cytochrome)
Equation: 2 Fe(III)-[cytochrome c] + glycine + H2O = 2 Fe(II)-[cytochrome c] + glyoxylate + NH4(+) + 2 H(+)
Left side:
- 2 x Fe(III)-[cytochrome c]: GENERIC:14399; reactive part Fe(3+) (CHEBI:29034)
- glycine [glycine zwitterion]: CHEBI:57305; formula C2H5NO2, charge 0; SMILES [NH3+]CC(=O)[O-]
- H2O [water]: CHEBI:15377; formula H2O, charge 0; SMILES O
Right side:
- 2 x Fe(II)-[cytochrome c]: GENERIC:10350; reactive part Fe(2+) (CHEBI:29033)
- 2 x H(+) [hydron]: CHEBI:15378; formula H, charge 1; SMILES [H+]
- glyoxylate: CHEBI:36655; formula C2HO3, charge -1; SMILES O=CC(=O)[O-]
- NH4(+) [ammonium]: CHEBI:28938; formula H4N, charge 1; SMILES [NH4+]
Reaction SMILES (left to right): [Fe+3].[Fe+3].[NH3+]CC(=O)[O-].[H]O[H]>>[Fe+2].[Fe+2].[H]C(=O)C(=O)[O-].[H][N+]([H])([H])[H].[H+].[H+]
Status: approved, chemically balanced.
Gene Ontology function: GO:0047959 glycine dehydrogenase (cytochrome) activity
Cross-references: MetaCyc GLYCINE-DEHYDROGENASE-CYTOCHROME-RXN; KEGG R00364

Literature: PMID:5016640
